Organism: Homo sapiens
Source: Surfaceome, subclasses

Members (2):
1. SPNS2, SPNS3

Category: MFS;SLC;Spinster